Reflex, Triceps, Decreased
Organism: Homo sapiens
Source: DisGeNet, disease

Members (5):
ABAT, ATXN7, CHRNB2, PMP22, TTPA